Virion - Bacteriophage lambda
KEGG reference pathway map03258
Class: Genetic Information Processing > Information processing in viruses

Orthologs on the map
  Enterobacteria phage capsid assembly protease (C, K21511) [EC 3.4.21.-]
  Enterobacteria phage terminase large subunit (A, K21512) [EC 3.1.21.4]
  Enterobacteria phage terminase small subunit, DNA-packaging protein (Nu1, Noh, K22014): E. coli nohD, nohA
  Enterobacteria phage major capsid protein (E, K26961)
  Enterobacteria phage capsid decoration protein (D, K26962)
  Enterobacteria phage portal protein (B, K26963)
  Enterobacteria phage head completion protein (W, K26964)
  Enterobacteria phage DNA-packaging protein FI (FI, K26965)
  Enterobacteria phage head-tail connector protein FII (FII, K26966)
  Enterobacteria phage tail completion protein (Z, K26967)
  Enterobacteria phage tail tube terminator protein (U, K26968)
  Enterobacteria phage tail tube protein (V, K26969)
  Enterobacteria phage tail assembly protein G (G, K26970)
  Enterobacteria phage tail assembly protein GT (T, K26971)
  Enterobacteria phage tape measure protein (H, K26972)
  Enterobacteria phage tail tip protein M (M, K26973)
  Enterobacteria phage tail tip protein L (L, K26974)
  Enterobacteria phage tail tip assembly protein K (K, K26975)
  Enterobacteria phage tail tip assembly protein I (I, K26976)
  Enterobacteria phage tip attachment protein J (J, K26977)
  Enterobacteria phage tail fiber assembly protein (tfa, K26980): E. coli tfaQ

References
  Rajagopala SV et al. The protein interaction map of bacteriophage lambda. BMC Microbiol 11:213 (2011) doi:10.1186/1471-2180-11-213
  Wang C et al. Structural basis of bacteriophage lambda capsid maturation. Structure 30:637-645.e3 (2022) doi:10.1016/j.str.2021.12.009
  Cardarelli L et al. Phages have adapted the same protein fold to fulfill multiple functions in virion assembly. Proc Natl Acad Sci U S A 107:14384-9 (2010) doi:10.1073/pnas.1005822107
  Campbell PL et al. Mobile Loops and Electrostatic Interactions Maintain the Flexible Tail Tube of Bacteriophage Lambda. J Mol Biol 432:384-395 (2020) doi:10.1016/j.jmb.2019.10.031
  Xu J et al. A balanced ratio of proteins from gene G and frameshift-extended gene GT is required for phage lambda tail assembly. J Mol Biol 425:3476-87 (2013) doi:10.1016/j.jmb.2013.07.002
  Xu J et al. Chaperone-protein interactions that mediate assembly of the bacteriophage lambda tail to the correct length. J Mol Biol 426:1004-18 (2014) doi:10.1016/j.jmb.2013.06.040
  Hauser R et al. Bacteriophage protein-protein interactions. Adv Virus Res 83:219-98 (2012) doi:10.1016/B978-0-12-394438-2.00006-2
  Goulet A et al. Conserved and Diverse Traits of Adhesion Devices from Siphoviridae Recognizing Proteinaceous or Saccharidic Receptors. Viruses 12:v12050512 (2020) doi:10.3390/v12050512
  PubMed ids linked to this entry: 20660769, 21943085, 22748812, 23851014, 23911548, 35026161, 31711962, 32384698
